Kinetic measurements of one enzymatic reaction
Bos taurus: cholesterol monooxygenase (side-chain-cleaving) (EC 1.14.15.6), CYP11A1 (P00189). Source: A novel pathway for sequential transformation of 7-dehydrocholesterol and expression of the P450scc system in mammalian skin (PMID 15511223).
  - forward direction; tissue adrenal gland; pH 7.4, 37 °C; kcat/Km(Cholesta-5,7-dien-3beta-ol) 5.883 mol s^-1 mol^-1, concentration(Reduced adrenal ferredoxin) 6.5e-06 M, concentration(unknown compound) 1e-06 M, kcat 0.4067 ± 0.01833 s^-1, specific concentration(Cholesta-5,7-dien-3beta-ol) 0.2 mol/mol, Km(Cholesta-5,7-dien-3beta-ol) 0.069 ± 0.01 mol/mol
Homo sapiens: cholesterol monooxygenase (side-chain-cleaving) (EC 1.14.15.6), CYP11A1 (P05108). Source: A novel pathway for sequential transformation of 7-dehydrocholesterol and expression of the P450scc system in mammalian skin (PMID 15511223).
  - forward direction; tissue placenta; recombinant; pH 7.4, 37 °C; kcat 0.2217 ± 0.006667 s^-1, specific concentration(Cholesta-5,7-dien-3beta-ol) 0.2 mol/mol, concentration(unknown compound) 1e-06 M, concentration(Reduced adrenal ferredoxin) 6.5e-06 M, kcat/Km(Cholesta-5,7-dien-3beta-ol) 2.15 mol s^-1 mol^-1, Km(Cholesta-5,7-dien-3beta-ol) 0.103 ± 0.006 mol/mol

Reaction: O2 + Reduced adrenal ferredoxin + Cholesta-5,7-dien-3beta-ol <-> H2O + Oxidized adrenal ferredoxin + 4-Methylpentanal + 7-Dehydropregnenolone (SABIO-RK)